Organism: Mus musculus

Ligands in cell-cell communication lists:
- Igf2 (Insulin-like growth factor 2): listed by Baccin 2020, Cain 2020, CellChatDB v2, CellTalkDB, ConnectomeDB2025, Ding 2016, LIANA mouse consensus, NicheNet v1, OmniPath ligrecextra, Skelly 2018, Yuzwa 2016; IGF signalling; secreted signaling; inferred from the human pair; stimulation; GrowthFactor; secreted ligand; curators' verdict: scavenger; PMID 14604834, 1648806, 2964083, 7797478, 2852162, 20980691, 17850746, 9722981, 23197533, 18046459, 11502794, 11867533
- Plau (Urokinase-type plasminogen activator): listed by Baccin 2020, Cain 2020, CellTalkDB, LIANA mouse consensus, NicheNet v1, OmniPath ligrecextra, Skelly 2018; predicted; secreted ligand; curators' verdict: incorrect; PMID 9566979
- Gzmb (Granzyme B(G,H)): listed by Baccin 2020, Cain 2020, ConnectomeDB2025, NicheNet v1, OmniPath ligrecextra; inferred from the human pair; stimulation; secreted ligand; curators' verdict: correct; PMID 11081635
- Plg (Plasminogen): listed by CellTalkDB, ConnectomeDB2025, LIANA mouse consensus, OmniPath ligrecextra; inferred from the human pair; PMID 21273553, 12189157
- Igf1 (Insulin-like growth factor 1): listed by LIANA mouse consensus, OmniPath ligrecextra; PMID 32196115
- Apob (Apolipoprotein B-100): listed by NicheNet v1; predicted
- Avp (Vasopressin-neurophysin 2-copeptin): listed by NicheNet v1; predicted
- Ccn2 (CCN family member 2): listed by ConnectomeDB2025; inferred from the human pair; PMID 22511630
- Clstn1 (Calsyntenin-1): listed by NicheNet v1; predicted
- Ctgf: listed by Baccin 2020; GrowthFactor; secreted ligand; curators' verdict: correct; PMID 22511630
- Egf (Pro-epidermal growth factor): listed by NicheNet v1; predicted
- Fn1 (Fibronectin): listed by NicheNet v1; predicted
- Itgb1 (Integrin beta-1): listed by NicheNet v1; predicted
- Plaur (Urokinase plasminogen activator surface receptor): listed by ConnectomeDB2025; inferred from the human pair; PMID 9566979
- Trf: listed by NicheNet v1; predicted
- Vcam1 (Vascular cell adhesion protein 1): listed by NicheNet v1; predicted
- Wnt5a (Protein Wnt-5a): listed by NicheNet v1; predicted

Receptor: Igf2r
Protein name: Cation-independent mannose-6-phosphate receptor